Pathway figure: Plan B for Stimulating Stem Cell Division
Paper: Plan B for Stimulating Stem Cell Division. M. Kathryn Barton. PLoS Genet. 2012 Nov;8(11):e1003117. PMC3500051, F1

Caption: (A) Schematic of stem cross section. In dicots such as Arabidopsis the phloem (red) and xylem (blue) form concentric rings near the surface of the plant. Procambial stem cells (purple) are located between them. (B) Longitudinal schematic of phloem, procambial, and xylem cells. The TDIF peptide is made in the phloem and acts non–cell autonomously on the PXY receptor-expressing procambial stem cells. The asymmetric signal from TDIF on PXY acts to orient cell division longitudinally such that daughter cells are long and slender and such that stem cell descendants are pushed either outward toward phloem or inward toward the xylem, thus maintaining the organization of these tissues. TDIF, acting through PXY, suppresses xylem differentiation and promotes cell division. Increasing the rate of cell division requires the WOX4 transcription factor. (C) The TDIF signal acts on PXY to activate WOX4, to promote cell division. The TDIF effects on the orientation of cell division and on the suppression of xylem differentiation do not go through WOX4. In this model, TDIF/PXY also represses ethylene production and thus the alternative branch of the pathway. In the absence of the PXY protein, ethylene levels are increased resulting in an increase in ERF109, ERF018, and AtERF1 levels and stimulation of cell division.
